MLKs (mixed-lineage kinase)
Signalling relations curated in SPIKE. Organism: Homo sapiens.
mixed-lineage kinase (MLK) family (including MLK1, MLK2, MLK3) is a MAP3K family 

- Family with members: MAP3K9, MAP3K12, MAP3K10, MAP3K11
- Downstream: MLKs activates (+) MKK4/7 by phosphorylation [Xu 2001, PMID 11416147]
- Downstream: MLKs activates (+) MKK3/6 by phosphorylation [Cuenda 1998, PMID 9639556]